EC 4.2.3.230: 2-deoxy-4-epi-scyllo-inosose synthase

Reaction catalysed:
- D-mannose 6-phosphate = 2-deoxy-4-epi-scyllo-inosose + phosphate
Comments:
- Requires Co(2+) or Ni(2+).
- The enzyme has been characterized from the cyanobacterium Nostoc punctiforme and the Gram-negative cellulose degrading bacterium Sporocytophaga myxococcoides.
- cf. EC 4.2.3.124.
Class: Lyases (EC 4.-.-.-) > Carbon-oxygen lyases (EC 4.2.-.-) > Acting on phosphates (EC 4.2.3.-)
Rhea reactions: D-mannose 6-phosphate = 2-deoxy-4-epi-scyllo-inosose + phosphate (RHEA:82407)
Cofactors recorded on its proteins: NAD(+) (2), Co(2+) (2), Ni(2+) (1)

Swiss-Prot proteins (2 in 2 organisms):
- Nostoc punctiforme (strain ATCC 29133 / PCC 73102): eboD (B2J3A9)
- Sporocytophaga myxococcoides (strain ATCC 10010 / DSM 11118 / NCIMB 9920 / NRS 142): eboD (P0DY70)
